Data on one enzyme class from the literature (BRENDA) (part 18 of 27)
Substrates and products in Hippocampus abdominalis: glutathione + 1-chloro-2,4-dinitrobenzene -> chloride + 2,4-dinitrophenyl-glutathione [Tharuka 2017]; glutathione + 4-nitrobenzyl chloride -> chloride + 4-nitrobenzyl-glutathione [Tharuka 2017]; glutathione + 4-nitrophenethyl bromide -> bromide + 4-nitrophenylethyl-glutathione [Tharuka 2017]; glutathione + ethacrynic acid -> ? [Tharuka 2017]; isoform GSTmu shows no activity with 1,2-dichloro-4-nitrobenzene [Tharuka 2017]; isoform GSTrho shows no activity with 1,2-dichloro-4-nitrobenzene, 4-nitrobenzyl chloride, 4-nitrophenethyl bromide and ethacrynic acid [Tharuka 2017]
Inhibitors (-) in Hippocampus abdominalis: Cibacron blue (91% inhibition at 0.1 mM; 94% inhibition at 0.1 mM) [Tharuka 2017]
IC50 in Hippocampus abdominalis: 0.00045 mM for Cibacron blue (at pH 6.5 and 25°C) [Tharuka 2017]; 0.0072 mM for Cibacron blue (at pH 6.5 and 25°C) [Tharuka 2017]
KM in Hippocampus abdominalis: 0.59 mM for 1-chloro-2,4-dinitrobenzene (isoform GSTrho, at pH 6.5 and 25°C) [Tharuka 2017]; 0.63 mM for 1-chloro-2,4-dinitrobenzene (isoform GSTmu, at pH 6.5 and 25°C) [Tharuka 2017]; 0.78 mM for glutathione (isoform GSTrho, at pH 6.5 and 25°C) [Tharuka 2017]; 4.21 mM for glutathione (isoform GSTmu, at pH 6.5 and 25°C) [Tharuka 2017]
Specific activity in Hippocampus abdominalis: 0.4 µmol/min/mg (isoform GSTmu, with ethacrynic acid as substrate, at pH 6.5 and 25°C) [Tharuka 2017]; 4.41 µmol/min/mg (isoform GSTmu, with 1-chloro-2,4-dinitrobenzene as substrate, at pH 6.5 and 25°C) [Tharuka 2017]; 5.35 µmol/min/mg (isoform GSTmu, with 4-nitrobenzyl chloride as substrate, at pH 6.5 and 25°C) [Tharuka 2017]; 6.79 µmol/min/mg (isoform GSTrho, with 1-chloro-2,4-dinitrobenzene as substrate, at pH 6.5 and 25°C) [Tharuka 2017]; 21.03 µmol/min/mg (isoform GSTmu, with 4-nitrophenethyl bromide as substrate, at pH 6.5 and 25°C) [Tharuka 2017]
Function in Hippocampus abdominalis: physiological function (the enzyme isoform GSTrho is effective in detoxifying xenobiotic toxic agents) [Tharuka 2017]; physiological function (the enzyme isoforms GSTrho and GSTmu are effective in detoxifying xenobiotic toxic agents) [Tharuka 2017]
Expression in Hippocampus abdominalis: up-regulated (mRNA expression of isoform GSTmu is significantly elevated upon lipopolysaccharide, Poly (I:C), and Edwardsiella tarda challenges in liver and in blood cells as well as with Streptococcus iniae challenge in blood cells) [Tharuka 2017]; up-regulated (mRNA expression of isoform GSTrho is significantly elevated upon lipopolysaccharide, Poly (I:C), and Edwardsiella tarda challenges in liver and in blood cells as well as with Streptococcus iniae challenge in blood cells) [Tharuka 2017]
Source tissue in Hippocampus abdominalis: blood [Tharuka 2017]; blood (lowest expression of isoform GSTmu) [Tharuka 2017]; brain [Tharuka 2017]; brood pouch [Tharuka 2017]; gill [Tharuka 2017]; gill (highest expression of isoform GSTrho) [Tharuka 2017]; heart [Tharuka 2017]; intestine [Tharuka 2017]; kidney [Tharuka 2017]; liver [Tharuka 2017]; muscle [Tharuka 2017]; ovary [Tharuka 2017]; ovary (highest expression of isoform GSTmu) [Tharuka 2017]; skin [Tharuka 2017]; spleen [Tharuka 2017]; spleen (lowest expression of isoform GSTrho) [Tharuka 2017]; stomach [Tharuka 2017]; testis [Tharuka 2017]
Subunits in Hippocampus abdominalis: x * 25740, isoform GSTmu, calculated from amino acid sequence [Tharuka 2017]; x * 26060, isoform GSTrho, calculated from amino acid sequence [Tharuka 2017]; x * 68240, recombinant isoform GSTmu bound to maltose-binding protein, SDS-PAGE [Tharuka 2017]; x * 68590, recombinant isoform GSTrho bound to maltose-binding protein, SDS-PAGE [Tharuka 2017]
pH optimum in Hippocampus abdominalis: 8 [Tharuka 2017]; 10 [Tharuka 2017]
Temperature optimum in Hippocampus abdominalis: 37 °C [Tharuka 2017]; 40 °C [Tharuka 2017]
pI in Hippocampus abdominalis: 8.2 (isoform GSTmu, calculated from amino acid sequence) [Tharuka 2017]; 9.1 (isoform GSTrho, calculated from amino acid sequence) [Tharuka 2017]
Cloning in Hippocampus abdominalis: expressed in Escherichia coli ER2523 cells [Tharuka 2017]
Purification in Hippocampus abdominalis: amylose resin column chromatography [Tharuka 2017]
Natural substrates and products in Pinus tabuliformis: the enzyme plays an importent role in stress tolerance and detoxification in plants [Zeng 2005b]
Substrates and products in Pinus tabuliformis: 1-chloro-2,3-dinitrobenzene + GSH -> ? [Zeng 2005a]; 4-nitrophenyl acetate + GSH -> ? (0.2% of the activity with 1-chloro-2,3-dinitrobenzene) [Zeng 2005a]; 7-chloro-4-nitrobenzo-2-oxa-1,3-diazole + GSH -> ? (23.4% of the activity with 1-chloro-2,3-dinitrobenzene) [Zeng 2005a]; ethacrynic acid + GSH -> ? (8% of the activity with 1-chloro-2,3-dinitrobenzene) [Zeng 2005a]; 1-chloro-2,4-dinitrobenzene + GSH -> S-(2,4-dinitrophenyl)glutathione + HCl [Zeng 2005b]; 4-nitrophenyl acetate + GSH -> ? (at 0.2% of the activity with 1-chloro-2,4-dinitrobenzene, wild-type enzyme) [Zeng 2005b]; 7-chloro-4-nitrobenzo-2-oxa-1,3-diazole + GSH -> ? (at 23% of the activity with 1-chloro-2,4-dinitrobenzene, wild-type enzyme) [Zeng 2005b]; ethacrynic acid + GSH -> ? (at 8% of the activity with 1-chloro-2,4-dinitrobenzene, wild-type enzyme) [Zeng 2005b]
KM in Pinus tabuliformis: 0.47 mM for 1-chloro-2,3-dinitrobenzene [Zeng 2005a]; 0.83 mM for GSH (reaction with 1-chloro-2,3-dinitrobenzene) [Zeng 2005a]; 0.47 mM for GSH (25°C, wild-type enzyme) [Zeng 2005b]; 0.48 mM for GSH (25°C, mutant enzyme S67A) [Zeng 2005b]; 0.57 mM for GSH (25°C, mutant enzyme K40A) [Zeng 2005b]; 0.76 mM for 1-chloro-2,4-dinitrobenzene (25°C, wild-type enzyme) [Zeng 2005b]; 0.89 mM for GSH (25°C, mutant enzyme E66A) [Zeng 2005b]; 1.42 mM for 1-chloro-2,4-dinitrobenzene (25°C, mutant enzyme S67A) [Zeng 2005b]; 1.89 mM for GSH (25°C, mutant enzyme I54A) [Zeng 2005b]; 3.13 mM for 1-chloro-2,4-dinitrobenzene (25°C, mutant enzyme I54A) [Zeng 2005b]; 4.23 mM for 1-chloro-2,4-dinitrobenzene (25°C, mutant enzyme E66A) [Zeng 2005b]; 4.96 mM for 1-chloro-2,4-dinitrobenzene (25°C, mutant enzyme K40A) [Zeng 2005b]
kcat in Pinus tabuliformis: 6 s-1 for 1-chloro-2,3-dinitrobenzene [Zeng 2005a]; 6.7 s-1 for GSH (reaction with 1-chloro-2,3-dinitrobenzene) [Zeng 2005a]; 0.32 s-1 for GSH (25°C, mutant enzyme E66A) [Zeng 2005b]; 0.35 s-1 for GSH (25°C, mutant enzyme S67A) [Zeng 2005b]; 0.5 s-1 for 1-chloro-2,4-dinitrobenzene (25°C, mutant enzyme S67A) [Zeng 2005b]; 0.52 s-1 for GSH (25°C, mutant enzyme K40A) [Zeng 2005b]; 1.08 s-1 for 1-chloro-2,4-dinitrobenzene (25°C, mutant enzyme E66A) [Zeng 2005b]; 1.7 s-1 for 1-chloro-2,4-dinitrobenzene (25°C, mutant enzyme K40A) [Zeng 2005b]; 3.4 s-1 for GSH (25°C, mutant enzyme I54A) [Zeng 2005b]; 4.75 s-1 for 1-chloro-2,4-dinitrobenzene (25°C, mutant enzyme I54A) [Zeng 2005b]; 6.48 s-1 for GSH (25°C, wild-type enzyme) [Zeng 2005b]; 6.74 s-1 for 1-chloro-2,4-dinitrobenzene (25°C, wild-type enzyme) [Zeng 2005b]
Specific activity in Pinus tabuliformis: 169.1 µmol/min/mg [Zeng 2005a]
Variants in Pinus tabuliformis: S13A (mutant enzyme shows no significant GST activity with 1-chloro-2,3-dinitrobenzene or with 7-chloro-4-nitrobenzo-2-oxa-1,3-diazole) [Zeng 2005a]; E66A (activity with 1-chloro-2,4-dinitrobenzene is 18.4fold lower than wild-type activity, activity with ethacrynic acid is 1.25fold higher than wild-type activity, activity with 7-chloro-4-nitrobenzo-2-oxa-1,3-diazole is 3fold lower than wild-type activity, no activity with 4-nitrophenyl acetate. More thermolabile than wild-type enzyme. Refolding after denaturation is higher than the refolding of the wild-type enzyme) [Zeng 2005b]; I54A (activity with 1-chloro-2,4-dinitrobenzene is 2fold lower than wild-type activity, activity with ethacrynic acid is 3.5fold higher than wild-type activity, activity with 7-chloro-4-nitrobenzo-2-oxa-1,3-diazole is 2.8fold higher than wild-type activity, no activity with 4-nitrophenyl acetate. More thermolabile than wild-type enzyme. Refolding after denaturation is lower than the refolding of the wild-type enzyme) [Zeng 2005b]; K40A (activity with 1-chloro-2,4-dinitrobenzene is 18fold lower than wild-type activity, activity with ethacrynic acid is 1.2fold lower than wild-type activity, activity with 7-chloro-4-nitrobenzo-2-oxa-1,3-diazole is nearly identical to wild-type activity, no activity with 4-nitrophenyl acetate. More thermolabile than wild-type enzyme. Refolding after denaturation is lower than the refolding of the wild-type enzyme) [Zeng 2005b]; S67A (activity with 1-chloro-2,4-dinitrobenzene is fold 21.6fold lower than wild-type activity, activity with ethacrynic acid is 1.13fold lower than wild-type activity, activity with 7-chloro-4-nitrobenzo-2-oxa-1,3-diazole is 3.9fold lower than wild-type activity, no activity with 4-nitrophenyl acetate. More thermolabile than wild-type enzyme. Refolding after denaturation is higher than the refolding of the wild-type enzyme) [Zeng 2005b]
Subunits in Pinus tabuliformis: dimer (2 * 31800, SDS-PAGE) [Zeng 2005a]
Molecular weight in Pinus tabuliformis: 31800 Da (2 * 31800, SDS-PAGE) [Zeng 2005a]; 60000 Da (gel filtration) [Zeng 2005a]
pH optimum in Pinus tabuliformis: 8.5-9 [Zeng 2005a]
pH range in Pinus tabuliformis: 7.5-9.5 (pH 7.5: 56% of maximal activity, pH 9.5: 49% of maximal activity, enzyme activity at pH 5.5 and pH 10.5 is nearly abolished) [Zeng 2005a]
Temperature optimum in Pinus tabuliformis: 25-35 °C [Zeng 2005a]
Temperature range in Pinus tabuliformis: 15-50 °C (more than 60% of maximal activity at 15°C and at 45°C, 50°C: 22% of maximal activity) [Zeng 2005a]
Thermal stability in Pinus tabuliformis: 50 °C (15 min, mutant enzymes E66A and S67A retain about 15% of its initial activity, K40A and I54A retain 62% of their initial activity, wild-type enzyme retains 95% of its initial activity) [Zeng 2005b]; 60 °C (15 min, complete inactivation of the mutant enzymes K40A, I54A, E66A and S67A, wild-type enzyme retains 41% of its initial activity) [Zeng 2005b]
Cloning in Pinus tabuliformis: expression in Escherichia coli [Zeng 2005a]
Purification in Pinus tabuliformis: recombinant enzyme [Zeng 2005a]
Renaturation in Pinus tabuliformis: wild-type enzyme shows 25.42% of the initial activity after denaturation and refolding, mutant K40A 20.51%, mutant I54A 8.51%, mutant E66A 51.68% and mutant S67A 34.33% [Zeng 2005b]
Natural substrates and products in Liposcelis paeta: glutathione + 1-chloro-2,4-dinitrobenzene -> S-(2,4-dinitrophenyl)glutathione + HCl (the catalytic activity of purified GST from Nanyang city population with GSH is much higher than the activity of the enzyme from other populations, while the Wuzhou population reaches the highest in Vmax for substrate 1-chloro-2,4-dinitrobenzene) [Wu 2009]
Substrates and products in Liposcelis paeta: no activity with 1,2-dichloro-nitrobenzene [Wu 2009]
Activators (+) in Liposcelis paeta: dichlorvos (the enzymes from different populations show different susceptibilities to dichlorvos) [Wu 2009]
Inhibitors (-) in Liposcelis paeta: Ba2+ [Wu 2009]; Ca2+ [Wu 2009]; carbosulfan (in vivo inhibition) [Wu 2009]; chlorpyrifos (in vivo inhibition) [Wu 2009]; cypermethrin (in vivo inhibition) [Wu 2009]; Ethacrynic acid (specific inhibition) [Wu 2009]; Hg2+ [Wu 2009]; Mg2+ [Wu 2009]; Mn2+ [Wu 2009]; the three populations of Liposcelis paeta show different susceptibilities to different insecticides, even after they are reared on diets consisting of 25% ethacrynic acid, no inhibition by Ba2+ [Wu 2009]; Zn2+ [Wu 2009]
IC50 in Liposcelis paeta: IC50 values for insecticides and metal ions for the enzymes from different populations, overview [Wu 2009]; 0.000000395-0.000000842 mM for Zn2+ [Wu 2009]; 0.000000873-0.00000585 mM for Hg2+ [Wu 2009]; 0.00000181-0.00000203 mM for Ethacrynic acid [Wu 2009]; 0.000243-0.000583 mM for Mg2+ [Wu 2009]; 0.00039-0.000978 mM for cypermethrin [Wu 2009]; 0.00132-0.00512 mM for Mn2+ [Wu 2009]; 0.00158-0.0284 mM for Ca2+ [Wu 2009]; 0.0056-0.0148 mM for chlorpyrifos (pH 7.5, 37°C) [Wu 2009]; 0.055-0.806 mM for carbosulfan [Wu 2009]
KM in Liposcelis paeta: purified enzyme, Michaelis-Menten kinetic analysis, overview [Wu 2009]; 0.68 mM for glutathione (pH 7.5, 37°C, enzyme of Wuzhou population) [Wu 2009]; 0.71 mM for glutathione (pH 7.5, 37°C, enzymes of Hezhou and Nanyang population) [Wu 2009]; 6.4 mM for 1-chloro-2,4-dinitrobenzene (pH 7.5, 37°C, enzyme of Nanyang population) [Wu 2009]; 16 mM for 1-chloro-2,4-dinitrobenzene (pH 7.5, 37°C, enzyme of Wuzhou population) [Wu 2009]; 223.6 mM for 1-chloro-2,4-dinitrobenzene (pH 7.5, 37°C, enzyme of Hezhou population) [Wu 2009]
Specific activity in Liposcelis paeta: 0.00065 µmol/min/mg (crude enzyme of Wuzhou population) [Wu 2009]; 0.0012 µmol/min/mg (crude enzyme of Nanyang population) [Wu 2009]; 0.0021 µmol/min/mg (crude enzyme of Hezhou population) [Wu 2009]; 0.0494 µmol/min/mg (purified enzyme of Nanyang population) [Wu 2009]; 0.0645 µmol/min/mg (purified enzyme of Wuzhou population) [Wu 2009]; 0.0674 µmol/min/mg (purified enzyme of Hezhou population) [Wu 2009]
Subunits in Liposcelis paeta: dimer (1 * 23310 + 1 * 20430, enzyme of Nanyang city population, SDS-PAGE, 1 * 53140 + 1 * 20130, enzyme of Wuzhou population, SDS-PAGE, 1 * 50790 + 1 * 19420, enzyme of Hezhou population, SDS-PAGE) [Wu 2009]
Molecular weight in Liposcelis paeta: 19420 Da (1 * 23310 + 1 * 20430, enzyme of Nanyang city population, SDS-PAGE, 1 * 53140 + 1 * 20130, enzyme of Wuzhou population, SDS-PAGE, 1 * 50790 + 1 * 19420, enzyme of Hezhou population, SDS-PAGE) [Wu 2009]; 20130 Da (1 * 23310 + 1 * 20430, enzyme of Nanyang city population, SDS-PAGE, 1 * 53140 + 1 * 20130, enzyme of Wuzhou population, SDS-PAGE, 1 * 50790 + 1 * 19420, enzyme of Hezhou population, SDS-PAGE) [Wu 2009]; 20430 Da (1 * 23310 + 1 * 20430, enzyme of Nanyang city population, SDS-PAGE, 1 * 53140 + 1 * 20130, enzyme of Wuzhou population, SDS-PAGE, 1 * 50790 + 1 * 19420, enzyme of Hezhou population, SDS-PAGE) [Wu 2009]; 23310 Da (1 * 23310 + 1 * 20430, enzyme of Nanyang city population, SDS-PAGE, 1 * 53140 + 1 * 20130, enzyme of Wuzhou population, SDS-PAGE, 1 * 50790 + 1 * 19420, enzyme of Hezhou population, SDS-PAGE) [Wu 2009]; 50790 Da (1 * 23310 + 1 * 20430, enzyme of Nanyang city population, SDS-PAGE, 1 * 53140 + 1 * 20130, enzyme of Wuzhou population, SDS-PAGE, 1 * 50790 + 1 * 19420, enzyme of Hezhou population, SDS-PAGE) [Wu 2009]; 53140 Da (1 * 23310 + 1 * 20430, enzyme of Nanyang city population, SDS-PAGE, 1 * 53140 + 1 * 20130, enzyme of Wuzhou population, SDS-PAGE, 1 * 50790 + 1 * 19420, enzyme of Hezhou population, SDS-PAGE) [Wu 2009]
pH optimum in Liposcelis paeta: 7.3 (enzyme from Nanyang population) [Wu 2009]; 7.5-8 (enzyme from Wuzhou population) [Wu 2009]; 8 (enzyme from Hezhou population) [Wu 2009]
pH range in Liposcelis paeta: 5.5-8.5 (pH profiles of enzyme from different populations, overview) [Wu 2009]
Temperature optimum in Liposcelis paeta: 35 °C (enzyme from Nanyang population) [Wu 2009]; 40 °C (enzymes from Wuzhou population and from Hezhou population) [Wu 2009]
Temperature range in Liposcelis paeta: 23-42 °C (temperature profiles of enzyme from different populations, overview) [Wu 2009]
Purification in Liposcelis paeta: native enzyme by glutathione affinity chromatography, three field populations from Nanyang, purification 42.5fold, Wuzhou, purification 64.5fold, and Hezhou purification 67.4fold [Wu 2009]
Substrates and products in Ascaris suum: glutathione + 1-chloro-2,4-dinitrobenzene -> S-2,4-dinitrophenylglutathione + HCl [Liebau 1997]; glutathione + cumene hydroperoxide -> ? [Liebau 1997, Torres-Rivera 2008a]; glutathione + ethacrynic acid -> ? [Liebau 1997, Torres-Rivera 2008a]; enzyme has also activity towards reactive carbonyls [Liebau 1997]; glutathione + 1-chloro-2,4-dinitrobenzene -> S-(2,4-dinitrophenyl)glutathione + HCl [Torres-Rivera 2008a]; glutathione + 4-hydroxynon-2-enal -> ? [Torres-Rivera 2008a]; glutathione + hexa-2,4-dienal -> ? [Torres-Rivera 2008a]; glutathione + trans-2-nonenal -> ? [Torres-Rivera 2008a]; glutathione + trans-trans-2,4-decadienal -> ? [Torres-Rivera 2008a]; no detectable activity with 1,2-dichloro-4-nitrobenzene, bromosulphthalein, and 1,2-epoxy-3-(4-nitrophenoxy) propane [Torres-Rivera 2008a]
Inhibitors (-) in Ascaris suum: 2,3,4,5-tetrahydroxy-6H-benzo[7]annulen-6-one (50% inhibition at 0.0052 mM) [Liebau 1997]; albendazole (50% inhibition at 0.52 mM) [Liebau 1997]; alizarin (50% inhibition at 0.0042 mM) [Liebau 1997]; bilirubin (50% inhibition at 0.009 mM) [Liebau 1997]; bithionol (50% inhibition at 0.0077 mM) [Liebau 1997]; bromosulfophthalein (50% inhibition at 0.001 mM) [Liebau 1997]; chalcone (50% inhibition at 0.045 mM) [Liebau 1997]; Cibacron blue (50% inhibition at 0.00009 mM) [Liebau 1997]; ellagic acid (50% inhibition at 0.0006 mM) [Liebau 1997]; Hexachlorophene (50% inhibition at 0.00034 mM) [Liebau 1997]; lithocholate (50% inhibition at 0.1 mM) [Liebau 1997]; protoporphyrin IX (50% inhibition at 0.03 mM) [Liebau 1997]; quercetin (50% inhibition at 0.0006 mM) [Liebau 1997]; Triphenyltin chloride (50% inhibition at 0.0003 mM) [Liebau 1997]; 1-Amino-4-{[4-({4-chloro-6-[(2-sulfophenyl)amino]-1,3,5-triazin-2-yl}amino)-3-sulfophenyl]amino}-9,10-dioxo-9,10-dihydro-2-anthracenesulfonic acid [Torres-Rivera 2008a]; albendazole [Torres-Rivera 2008a]; bilirubin [Torres-Rivera 2008a]; bithionol [Torres-Rivera 2008a]; Bromosulphthalein [Torres-Rivera 2008a]; Hexachlorophene [Torres-Rivera 2008a]; protoporphyrin IX [Torres-Rivera 2008a]; Triphenyltin chloride [Torres-Rivera 2008a]
IC50 in Ascaris suum: 0.00009 mM for Cibacron blue 3GA [Torres-Rivera 2008a]; 0.0003 mM for Triphenyltin chloride [Torres-Rivera 2008a]; 0.00034 mM for Hexachlorophene [Torres-Rivera 2008a]; 0.001 mM for Bromosulphthalein [Torres-Rivera 2008a]; 0.0077 mM for bithionol [Torres-Rivera 2008a]; 0.009 mM for bilirubin [Torres-Rivera 2008a]; 0.03 mM for protoporphyrin IX [Torres-Rivera 2008a]; 0.52 mM for albendazole [Torres-Rivera 2008a]
KM in Ascaris suum: 2.67 mM for 1-chloro-2,4-dinitrobenzene [Torres-Rivera 2008a]
Specific activity in Ascaris suum: 0.26 µmol/min/mg (with ethacrynic acid as substrate) [Liebau 1997]; 0.312 µmol/min/mg (with cumene hydroperoxide as substrate) [Liebau 1997]; 38.2 µmol/min/mg (with 1,2-dichloro-4-nitrobenzene as substrate) [Liebau 1997]
Localisation in Ascaris suum: cytosol [Torres-Rivera 2008a]
Source tissue in Ascaris suum: intestine [Liebau 1997]
Subunits in Ascaris suum: dimer [Liebau 1997, Torres-Rivera 2008a]
Purification in Ascaris suum: recombinant protein after expression in E. coli [Liebau 1997]
Natural substrates and products in Escherichia coli: bacterial enzyme represents a defence against the effects of antibiotics [Piccolomini 1989]
Substrates and products in Escherichia coli: 1-chloro-2,4-dinitrobenzene + GSH -> S-(2,4-dinitrophenyl)glutathione + HCl [Piccolomini 1989]; glutathione + 1-chloro-2,4-dinitrobenzene -> S-(2,4-dinitrophenyl)-glutathione + HCl [Wang 2008a]; 1-chloro-2,4-dinitrobenzene + glutathione -> S-(2,4-dinitrophenyl)glutathione + HCl [Stourman 2011]; YghU from Escherichia coli binds two molecules of GSH in each active site. YghU exhibits little or no GSH transferase activity with most typical electrophilic substrates but does possess a modest catalytic activity toward several organic hydroperoxides. The enzyme also exhibits disulfide-bond reductase activity towards 2-hydroxyethyl disulfide [Stourman 2011]
Inhibitors (-) in Escherichia coli: oxidized glutathione [Stourman 2011]
KM in Escherichia coli: 0.05 mM for glutathione (mutant enzyme C10S, at 25°C, in 100 mM phosphate buffer (pH 6.5)) [Wang 2008a]; 0.3 mM for glutathione (wild type enzyme, at 25°C, in 100 mM phosphate buffer (pH 6.5)) [Wang 2008a]; 1.3 mM for 1-chloro-2,4-dinitrobenzene (mutant enzyme H106A, at 25°C, in 100 mM phosphate buffer (pH 6.5)) [Wang 2008a]; 1.4 mM for glutathione (mutant enzyme H106A, at 25°C, in 100 mM phosphate buffer (pH 6.5)) [Wang 2008a]; 1.9 mM for glutathione (mutant enzyme H106F, at 25°C, in 100 mM phosphate buffer (pH 6.5)) [Wang 2008a]; 1.9 mM for 1-chloro-2,4-dinitrobenzene (wild type enzyme, at 25°C, in 100 mM phosphate buffer (pH 6.5)) [Wang 2008a]; 2.1 mM for 1-chloro-2,4-dinitrobenzene (mutant enzyme H106F, at 25°C, in 100 mM phosphate buffer (pH 6.5)) [Wang 2008a]; 2.5 mM for glutathione (mutant enzyme C10A, at 25°C, in 100 mM phosphate buffer (pH 6.5)) [Wang 2008a]; 4.3 mM for 1-chloro-2,4-dinitrobenzene (mutant enzyme C10A, at 25°C, in 100 mM phosphate buffer (pH 6.5)) [Wang 2008a]; 4.4 mM for 1-chloro-2,4-dinitrobenzene (mutant enzyme C10S, at 25°C, in 100 mM phosphate buffer (pH 6.5)) [Wang 2008a]
kcat in Escherichia coli: 0.3 s-1 for glutathione (mutant enzyme C10S, at 25°C, in 100 mM phosphate buffer (pH 6.5)) [Wang 2008a]; 1.1 s-1 for glutathione (mutant enzyme H106A, at 25°C, in 100 mM phosphate buffer (pH 6.5)) [Wang 2008a]; 1.1 s-1 for 1-chloro-2,4-dinitrobenzene (mutant enzyme H106A, at 25°C, in 100 mM phosphate buffer (pH 6.5)) [Wang 2008a]; 1.6 s-1 for 1-chloro-2,4-dinitrobenzene (mutant enzyme C10S, at 25°C, in 100 mM phosphate buffer (pH 6.5)) [Wang 2008a]; 4.8 s-1 for 1-chloro-2,4-dinitrobenzene (mutant enzyme H106F, at 25°C, in 100 mM phosphate buffer (pH 6.5)) [Wang 2008a]; 6.8 s-1 for glutathione (mutant enzyme H106F, at 25°C, in 100 mM phosphate buffer (pH 6.5)) [Wang 2008a]; 7.7 s-1 for glutathione (wild type enzyme, at 25°C, in 100 mM phosphate buffer (pH 6.5)) [Wang 2008a]; 9.1 s-1 for 1-chloro-2,4-dinitrobenzene (wild type enzyme, at 25°C, in 100 mM phosphate buffer (pH 6.5)) [Wang 2008a]; 41 s-1 for glutathione (mutant enzyme C10A, at 25°C, in 100 mM phosphate buffer (pH 6.5)) [Wang 2008a]; 55.8 s-1 for 1-chloro-2,4-dinitrobenzene (mutant enzyme C10A, at 25°C, in 100 mM phosphate buffer (pH 6.5)) [Wang 2008a]
Specific activity in Escherichia coli: 0.76 µmol/min/mg (Escherichia ccoli ATCC 25922) [Piccolomini 1989]; 1.01 µmol/min/mg (Escherichia coli ATCC 25422) [Piccolomini 1989]
Function in Escherichia coli: evolution (structures and properties of YghU and YfcG indicate that they are members of the same distinct subfamily of GSH transferase homologues, proposed to be called the Nu-class GSH transferases. Cytoscape cluster analysis of the GSH transferase superfamily, overvew) [Stourman 2011]
Variants in Escherichia coli: C10A (shows a 5 or 6fold higher kcat than wild type for both glutathione and 1-chloro-2,4-dinitrobenzene, accompanied by an 8fold increase in the Km for glutathione) [Wang 2008a]; C10S (shows a 25fold lower kcat for glutathione H and 5fold lower kcat for 1-chloro-2,4-dinitrobenzene than wild type accompanied by a 6fold decrease in the Km for glutathione) [Wang 2008a]; H106A (shows clearly decreased activity compared to the wild type enzyme) [Wang 2008a]; H106F (shows decreased activity compared to the wild type enzyme) [Wang 2008a]
Subunits in Escherichia coli: dimer (2 * 22500 (about)) [Piccolomini 1989]
Molecular weight in Escherichia coli: 22500 Da (2 * 22500 (about)) [Piccolomini 1989]
pH optimum in Escherichia coli: 6.5-7 (assay at) [Stourman 2011]
Temperature optimum in Escherichia coli: 25 °C (assay at) [Stourman 2011]
pH stability in Escherichia coli: 7.5 (most stable at pH 7.5) [Wang 2008a]
Crystal structure in Escherichia coli: purified recombinant YghU, hanging-drop vapor diffusion method, YghU at 20 mg/ml in 30 mM NaH2PO4, pH 7.0, 1 mM DTT, and 20 mM GSH, is mixed with an equal volume of reservoir solution containing 0.1 M Bis-Tris, 0.2 M NaCl, pH 5.5, 25% w/v PEG 3350, 25°C, 1 week, X-ray diffraction structure determination and analysis at 1.5-2.5 A resolution [Stourman 2011]
Cloning in Escherichia coli: expressed in Escherichia coli strain C41 [Wang 2008a]; gene yghU, expression in Escherichia coli strain BL21(DE3), expression of the selenomethionine YghU derivative in Escherichia coli strain B834 DE3 [Stourman 2011]
Purification in Escherichia coli: nickel affinity resin chromatography [Wang 2008a]; recombinant YghU from strain BL21(DE3) by anion and cation exchange chromatography and dialysis [Stourman 2011]
Renaturation in Escherichia coli: the denaturation process is fully reversible at pH 7.5 [Wang 2008a]
Substrates and products in Gelatoporia subvermispora: glutathione + 1-chloro-2,4-dinitrobenzene -> chloride + 2,4-dinitrophenyl-glutathione [Osman 2019]; glutathione + 4-methylumbelliferyl acetate -> ? [Osman 2019]; glutathione + 5-chloromethylfluorescein diacetate -> ? [Osman 2019]; glutathione + alpha-O-(beta-methylumbelliferyl)acetovanillone -> ? [Osman 2019]; glutathione + cumene hydroperoxide -> ? [Osman 2019]
KM in Gelatoporia subvermispora: 0.00003 mM for 4-methylumbelliferyl acetate (mutant enzyme N24A, pH and temperature not specified in the publication) [Osman 2019]; 0.00022 mM for 5-chloromethylfluorescein diacetate (mutant enzyme N24A, pH and temperature not specified in the publication) [Osman 2019]; 0.00033 mM for 5-chloromethylfluorescein diacetate (mutant enzyme N22A, pH and temperature not specified in the publication) [Osman 2019]; 0.00049 mM for 5-chloromethylfluorescein diacetate (mutant enzyme Y46A, pH and temperature not specified in the publication) [Osman 2019]; 0.00094 mM for 4-methylumbelliferyl acetate (wild type enzyme, pH and temperature not specified in the publication) [Osman 2019]; 0.01162 mM for 5-chloromethylfluorescein diacetate (wild type enzyme, pH and temperature not specified in the publication) [Osman 2019]; 0.01461 mM for alpha-O-(beta-methylumbelliferyl)acetovanillone (wild type enzyme, pH and temperature not specified in the publication) [Osman 2019]; 0.11 mM for cumene hydroperoxide (wild type enzyme, pH and temperature not specified in the publication) [Osman 2019]; 0.412 mM for 1-chloro-2,4-dinitrobenzene (mutant enzyme N22A, pH and temperature not specified in the publication) [Osman 2019]; 0.602 mM for 1-chloro-2,4-dinitrobenzene (wild type enzyme, pH and temperature not specified in the publication) [Osman 2019]; 5.3-6 mM for cumene hydroperoxide (mutant enzyme N24A, pH and temperature not specified in the publication) [Osman 2019]
kcat in Gelatoporia subvermispora: 0.000000451 s-1 for alpha-O-(beta-methylumbelliferyl)acetovanillone (wild type enzyme, pH and temperature not specified in the publication) [Osman 2019]; 0.00000163 s-1 for 4-methylumbelliferyl acetate (mutant enzyme N24A, pH and temperature not specified in the publication) [Osman 2019]; 0.000146 s-1 for 5-chloromethylfluorescein diacetate (mutant enzyme Y46A, pH and temperature not specified in the publication) [Osman 2019]; 0.000321 s-1 for 5-chloromethylfluorescein diacetate (mutant enzyme N24A, pH and temperature not specified in the publication) [Osman 2019]; 0.0007 s-1 for cumene hydroperoxide (mutant enzyme N24A, pH and temperature not specified in the publication) [Osman 2019]; 0.000714 s-1 for 5-chloromethylfluorescein diacetate (wild type enzyme, pH and temperature not specified in the publication) [Osman 2019]; 0.000906 s-1 for 5-chloromethylfluorescein diacetate (mutant enzyme N22A, pH and temperature not specified in the publication) [Osman 2019]; 0.00333 s-1 for 4-methylumbelliferyl acetate (wild type enzyme, pH and temperature not specified in the publication) [Osman 2019]; 0.0678 s-1 for 1-chloro-2,4-dinitrobenzene (mutant enzyme N22A, pH and temperature not specified in the publication) [Osman 2019]; 0.18 s-1 for 1-chloro-2,4-dinitrobenzene (wild type enzyme, pH and temperature not specified in the publication) [Osman 2019]; 0.21 s-1 for cumene hydroperoxide (wild type enzyme, pH and temperature not specified in the publication) [Osman 2019]
kcat/KM in Gelatoporia subvermispora: 0.0000309 mM-1 s-1 for alpha-O-(beta-methylumbelliferyl)acetovanillone (wild type enzyme, pH and temperature not specified in the publication) [Osman 2019]; 0.05433 mM-1 s-1 for 4-methylumbelliferyl acetate (mutant enzyme N24A, pH and temperature not specified in the publication) [Osman 2019]; 0.06145 mM-1 s-1 for 5-chloromethylfluorescein diacetate (wild type enzyme, pH and temperature not specified in the publication) [Osman 2019]; 0.131 mM-1 s-1 for cumene hydroperoxide (mutant enzyme N24A, pH and temperature not specified in the publication) [Osman 2019]; 0.165 mM-1 s-1 for 1-chloro-2,4-dinitrobenzene (mutant enzyme N22A, pH and temperature not specified in the publication) [Osman 2019]; 0.298 mM-1 s-1 for 5-chloromethylfluorescein diacetate (mutant enzyme Y46A, pH and temperature not specified in the publication) [Osman 2019]; 0.299 mM-1 s-1 for 1-chloro-2,4-dinitrobenzene (wild type enzyme, pH and temperature not specified in the publication) [Osman 2019]; 1.46 mM-1 s-1 for 5-chloromethylfluorescein diacetate (mutant enzyme N24A, pH and temperature not specified in the publication) [Osman 2019]; 1.91 mM-1 s-1 for cumene hydroperoxide (wild type enzyme, pH and temperature not specified in the publication) [Osman 2019]; 2.75 mM-1 s-1 for 5-chloromethylfluorescein diacetate (mutant enzyme N22A, pH and temperature not specified in the publication) [Osman 2019]; 3.54 mM-1 s-1 for 4-methylumbelliferyl acetate (wild type enzyme, pH and temperature not specified in the publication) [Osman 2019]
Variants in Gelatoporia subvermispora: N22A (the mutant shows reduced activity towards 1-chloro-2,4-dinitrobenzene and increased activity towards 5-chloromethylfluorescein diacetate compared to the wild type enzyme) [Osman 2019]; N24A (the mutant shows no activity towards 1-chloro-2,4-dinitrobenzene and alpha-O-(beta-methylumbelliferyl)acetovanillone and increased activity towards 5-chloromethylfluorescein diacetate and cumene hydroperoxide compared to the wild type enzyme) [Osman 2019]; Y46A (the mutant shows no activity towards 1-chloro-2,4-dinitrobenzene and increased activity towards 5-chloromethylfluorescein diacetate compared to the wild type enzyme) [Osman 2019]
Subunits in Gelatoporia subvermispora: homodimer (2 * 31000, SDS-PAGE) [Osman 2019]; homodimer (2 * 29830, calculated from amino acid sequence) [Osman 2019]
Crystal structure in Gelatoporia subvermispora: enzyme in GSH-free and -bound forms, using 20% (w/v) PEG8000, 100 mM HEPES-HCl (pH 7.5), 200 mM ammonium sulfate, and 20% (v/v) 2-propanol at 4°C [Osman 2019]
Purification in Gelatoporia subvermispora: anion exchange chromatography and Superdex S200 gel filtration [Osman 2019]

Enzyme: EC 2.5.1.18: glutathione transferase.
Protein in Hippocampus abdominalis: A0A290DQ41, A0A290DQJ2 (A0A290DQ41: big-bellied seahorse; A0A290DQJ2: big-bellied seahorse) [Tharuka 2017]
Names used in Hippocampus abdominalis: glutathione S-transferase [Tharuka 2017]; GSTmu (isoform) [Tharuka 2017]; GSTrho (isoform) [Tharuka 2017]
Protein in Pinus tabuliformis: Q6DNI8 [Zeng 2005a]; studied in [Zeng 2005b]
Names used in Pinus tabuliformis: PtGSTU1 [Zeng 2005a, Zeng 2005b]; tau class glutathione transferase [Zeng 2005b]
Protein in Liposcelis paeta: three field populations collected from Nanyang city of Henan Province, and Wuzhou and Hezhou cities of Guangxi Province, China [Wu 2009]
Names used in Liposcelis paeta: glutathione S-transferase [Wu 2009]; GST [Wu 2009]
Protein in Ascaris suum: studied in [Liebau 1997]; GST1 (P46436) [Torres-Rivera 2008a]
Names used in Ascaris suum: glutathione S-transferase [Torres-Rivera 2008a]; GST [Torres-Rivera 2008a]
Protein in Escherichia coli: ATCC 25922 and ATCC 25422 [Piccolomini 1989]; gstA (P0A9D2) (strain TG2) [Wang 2008a]; gene yghU [Stourman 2011]
Names used in Escherichia coli: EGST [Wang 2008a]; glutathione S-transferase [Wang 2008a]; GSH transferase homologue [Stourman 2011]; nu-class glutathione transferase [Stourman 2011]; YghU [Stourman 2011]
Protein in Gelatoporia subvermispora: M2QJS8 [Osman 2019]
Names used in Gelatoporia subvermispora: glutathione S-transferase [Osman 2019]; GST83044 [Osman 2019]

References:
[Liebau 1997] Liebau, E.; Eckelt, V.H.O.; Wildenburg, G.; Teesdale-Spittle, P.; Brophy, P.M.; Walter, R.D.; Henkle-Duhrsen, K. Structural and functional analysis of a glutathione S-transferase from Ascaris sum (1997), Biochem. J., 324, 659-666.
[Zeng 2005a] Zeng, Q.Y.; Lu, H.; Wang, X.R. Molecular characterization of a glutathione transferase from Pinus tabulaeformis (Pinaceae) (2005), Biochimie, 87, 445-455.
[Zeng 2005b] Zeng, Q.Y.; Wang, X.R. Catalytic properties of glutathione-binding residues in a tau class glutathione transferase (PtGSTU1) from Pinus tabulaeformis (2005), FEBS Lett., 579, 2657-2662.
[Piccolomini 1989] Piccolomini, R.; Di Ilio, C.; Aceto, A.; Allocati, N.; Faraone, A.; Cellini, L.; Ravagnan, G.; Federici, G. Glutathione transferase in bacteria: subunit composition and antigenic characterization (1989), J. Gen. Microbiol., 135, 3119-3125.
[Torres-Rivera 2008a] Torres-Rivera, A.; Landa, A. Glutathione transferases from parasites: a biochemical view (2008), Acta Trop., 105, 99-112.
[Wang 2008a] Wang, X.Y.; Zhang, Z.R.; Perrett, S. Characterization of the activity and folding of the glutathione transferase from Escherichia coli and the roles of residues Cys10 and His106 (2008), Biochem. J., 417, 55-64.
[Wu 2009] Wu, S.; Dou, W.; Wu, J.J.; Wang, J.J. Purification and partial characterization of glutathione S-transferase from insecticide-resistant field populations of Liposcelis paeta Pearman (Psocoptera: Liposcelididae) (2009), Arch. Insect Biochem. Physiol., 70, 136-150.
[Stourman 2011] Stourman, N.V.; Branch, M.C.; Schaab, M.R.; Harp, J.M.; Ladner, J.E.; Armstrong, R.N. Structure and function of YghU, a nu-class glutathione transferase related to YfcG from Escherichia coli (2011), Biochemistry, 50, 1274-1281.
[Tharuka 2017] Tharuka, M.D.N.; Bathige, S.D.N.K.; Lee, J. Molecular cloning, biochemical characterization, and expression analysis of two glutathione S-transferase paralogs from the big-belly seahorse (Hippocampus abdominalis) (2017), Comp. Biochem. Physiol. B, 214, 1-11 .
[Osman 2019] Osman, W.H.W.; Mikami, B.; Saka, N.; Kondo, K.; Lin, M.I.; Nagata, T.; Katahira, M. Identification of key residues for activities of atypical glutathione S-transferase of Ceriporiopsis subvermispora, a selective degrader of lignin in woody biomass, by crystallography and functional mutagenesis (2019), Int. J. Biol. Macromol., 132, 222-229 .